Inhibition of the canonical mTORC1 signaling via ubiquitination and degradation of LAMTOR1 by UBE3A (Human)
GO-CAM causal activity model. Organism: Homo sapiens.
Gene products: LAMTOR1, RRAGA, RRAGC, UBE3A

Steps, upstream to downstream:
1. ubiquitin protein ligase activity, enabled by UBE3A [direct assay: PMID 30020076]
   input: LAMTOR1 [PMID 30020076]
   part of: proteasome-mediated ubiquitin-dependent protein catabolic process (part of negative regulation of TORC1 signaling) [PMID 30020076]
   directly negatively regulates (-) step 4 (LAMTOR1 protein-membrane adaptor activity) [direct assay: PMID 30020076]; step 2 (LAMTOR1 protein-membrane adaptor activity) [direct assay: PMID 30020076]
2. protein-membrane adaptor activity, enabled by LAMTOR1 [direct assay: PMID 31001086]
   input: Ragulator complex [PMID 31001086]
   occurs in: lysosomal membrane [PMID 29158492]
   part of: positive regulation of protein localization to lysosome (part of positive regulation of TORC1 signaling (part of cellular response to nutrient levels)) [PMID 31001086]
   directly positively regulates (+) step 3 (Ragulator complex guanyl-nucleotide exchange factor activity) [direct assay: PMID 31001086]
3. guanyl-nucleotide exchange factor activity, enabled by Ragulator complex [direct assay: PMID 22980980, PMID 29107538]
   input: RRAGA [PMID 22980980]
   occurs in: lysosomal membrane [PMID 29158492]
   part of: positive regulation of TORC1 signaling (part of cellular response to nutrient levels) [PMID 22980980]
4. protein-membrane adaptor activity, enabled by LAMTOR1 [direct assay: PMID 28935770, PMID 29285400]
   input: RRAGA [PMID 28935770, PMID 29285400]; RRAGC [PMID 28935770, PMID 29285400]
   occurs in: lysosomal membrane [PMID 29158492]
   part of: positive regulation of protein localization to lysosome (part of positive regulation of TORC1 signaling (part of cellular response to nutrient levels)) [PMID 28935770]